Pathway figure: Cellular senescence by extracellular matrix during chronic fibrotic diseases
Paper: Regulation of cellular senescence by extracellular matrix during chronic fibrotic diseases. Kaj E.C. Blokland, et al. Clin Sci (Lond). 2020 Oct;134(20):2681-2706. PMC7578566, F3
Candidate Homo sapiens genes, from OCR of the figure and alias matching: CCN1, EBP, RAC1, APC, SMAD4, CTNNB1, SMAD2, SMAD3, TP53, IGFBP3

Caption: The diagram highlights the different pathways that ECM proteins activate and the downstream targets that potentially contribute to cellular senescence in fibrosis. Fibronectin binds to integrin αvβ3 and activates the PI3k/Akt pathway, resulting in the inhibition of cellular senescence. Decorin binds to receptor tyrosine kinase and activates the RAS/RAF pathway, which eventually leads to the up-regulation of the cell-cycle inhibitors p16, p21 and phospo-p53. CCN1 binds to the α6β3 integrin which colocalises with HSPG to activate the downstream RAC1 pathway, resulting in increases in ROS production. Subsequently, increased levels of ROS leads to a DNA damage repair response that induces cell-cycle arrest via increases in p16, p21 and phospo-p53. Elastin fragments binds to EBP to interact with PPARγ, which lead to cell-cycle arrest via changes in the expression of p16. Tenascin-c binds to αvβ3 and induce the activation and nuclear translocation of NF-κB which leads to increases in apoptosis resistance as well as the up-regulation of growth factor and cytokine expression. Fibulin-1 may increase ROS production leading to cell-cycle arrest while limiting the Wnt/β-catenin pathway which protects against senescence. Periostin can directly activate the TGF-β pathway which leads to increase production of profibrotic factors. Laminin can directly activate the TGF-β pathway leading to profibrotic factor production and NF-κB activation which reinforce growth factor production and resistance to apoptosis.
